Pathway figure: PI3K pathway with respective PI3K inhibitors
Paper: Drugging PI3K in cancer: refining targets and therapeutic strategies. Timothy A Yap, et al. Curr Opin Pharmacol. 2015 Aug;23:98-107. PMC4728196, F1
Text mining of the figure suggests these Homo sapiens genes: PTEN, PDK1, MTOR, BAD, TSC2, MDM2

Caption: The PI3K pathway with respective PI3K inhibitors. When PI3K is activated, phosphatidylinositol 3,4,5-trisphosphate (PIP3) is generated from phosphatidylinositol 3,4-bisphosphate (PIP2), and recruits AKT to the cell membrane [, ]. This leads to a conformational change and phosphorylation of AKT and its subsequent activation. AKT then translocates to the cytoplasm and nucleus, where phosphorylation of various downstream substrates involved in the regulation of multiple cellular functions, including proliferation, survival and growth occurs. The PI3K pathway is one of the most frequently activated signalling pathways in human cancers, affecting 30–50% of tumours, making it a rational target for novel anticancer drug development. The red arrows indicate the respective mechanisms of action of different PI3K inhibitors, which include the dual PI3K/mTOR inhibitors, pan-Class I PI3K inhibitors and isoform-selective PI3K inhibitors. Individual examples of different PI3K inhibitors in clinical testing are shown in the figure. The table in the figure lists the regulatory and catalytic subunits of the respective PI3K classes.
